Organism: Homo sapiens

Steps, following the curated links (steps without a link are placed after those that make their inputs):

Step 1. Inactive BRAF mutants bind mutant RAS:GTP
genetically or chemically inactive BRAF [cytosol] + RAS mutants:GTP [plasma membrane] -> chemically or genetically inactive BRAF mutants:mutant RAS:GTP [plasma membrane]
Activated by: PHB (PHB1)(1-272) [cytosol]
The paradoxical activation of ERK signaling downstream of kinase-dead or inhibited forms of BRAF appears to result from enhanced dimerization with RAF1/CRAF (Wan et al, 2004; Poulikakos et al, 2010; Heidorn et al, 2010; Hatzivassilliou et al, 2010; Freeman et al, 2013). The propensity to dimerize may be promoted by conformational changes in the BRAF monomer as a result of mutation or inhibitor binding (reviewed in Samatar and Poulikakos, 2014; Lavoie and Therrien, 2015).
Where:
  genetically or chemically inactive BRAF = any of WT BRAF:inhibitors, kinase dead BRAF mutants
  WT BRAF:inhibitors = complex of PLX-4720, BRAF
  PLX-4720 = PLX-4720 [Guide to Pharmacology:5703]
  kinase dead BRAF mutants = any of BRAF D594G, BRAF D594N, BRAF D594V, BRAF G466E, BRAF G596R, BRAF D638E, BRAF E501G, BRAF G596V
  BRAF D638E: with O-phospho-L-serine at 446, O-phospho-L-serine at 729
  BRAF E501G: with O-phospho-L-serine at 446, O-phospho-L-serine at 729
  BRAF G596V: with O-phospho-L-serine at 446, O-phospho-L-serine at 729
  RAS mutants:GTP = complex of GTP, RAS mutants
  RAS mutants = any of RAS GEF mutants, RAS GTPase mutants
  RAS GEF mutants = any of KRAS A146T, KRAS K147E, KRAS V14I, KRAS Q22E, KRAS F156L, KRAS A146P, KRAS A146S, KRAS A146V, KRAS K147N, KRAS K147T, KRAS V14G
  RAS GTPase mutants = any of KRAS G12A, KRAS G12D, KRAS G12R, KRAS G12V, KRAS G12C, KRAS G13D, KRAS P34L, KRAS P34R, KRAS Q61H, NRAS G12D, NRAS G12S, NRAS G13D, NRAS Q61K, NRAS Q61R, HRAS G12V, HRAS G12S, HRAS G13R, HRAS Q61L, HRAS Q61R, HRAS Q61K, KRAS V14I, KRAS T58I, KRAS D153V, NRAS Q61L, KRAS G12S, KRAS G13A, KRAS G13C, KRAS G13R, KRAS G13S, KRAS G13V, KRAS K5N, KRAS Q61K, KRAS Q61R, KRAS Q61L, NRAS G12A, NRAS G12C, NRAS G12R, NRAS G12V, NRAS G13C, NRAS G13R, NRAS G13V, NRAS Q61H, NRAS Q61P
  chemically or genetically inactive BRAF mutants:mutant RAS:GTP = complex of genetically or chemically inactive BRAF, RAS mutants:GTP
References, PMID: 20141835, 23352452, 25435214, 25907612, 22510884, 15035987, 20130576, 20179705
Leads to: step 2

Step 2. Inactive BRAF mutants:mutant RAS:GTP bind RAF1
chemically or genetically inactive BRAF mutants:mutant RAS:GTP [plasma membrane] + p-S621 RAF1:YWHAB [cytosol] -> mutant RAS:inactive BRAF:RAF1 [plasma membrane]
Activated by: MAP3K11 [cytosol]
Inhibited by: BRAP:KSR1:MARK3 [cytosol]
The paradoxical activation of ERK signaling downstream of kinase-dead or inhibited forms of BRAF appears to result from enhanced dimerization with RAF1/CRAF (Wan et al, 2004; Poulikakos et al, 2010; Heidorn et al, 2010; Hatzivassilliou et al, 2010; Freeman et al, 2013). The propensity to dimerize may be promoted by conformational changes in the BRAF monomer as a result of mutation or inhibitor binding (reviewed in Samatar and Poulikakos, 2014; Lavoie and Therrien, 2015).
Where:
  p-S621 RAF1:YWHAB = complex of p-S621-RAF1, YWHAB
  p-S621-RAF1: with O-phospho-L-serine at 621
  mutant RAS:inactive BRAF:RAF1 = complex of genetically or chemically inactive BRAF, p-S621 RAF1:YWHAB, RAS mutants:GTP
  BRAP:KSR1:MARK3 = complex of KSR1:MARK3, BRAP
  KSR1:MARK3 = complex of MARK3, KSR1
References, PMID: 20141835, 23352452, 25435214, 25907612, 22510884, 15035987, 20130576, 20179705
Leads to: step 3

Step 3. RAF is paradoxically phosphorylated downstream of kinase-inactive RAF
mutant RAS:inactive BRAF:RAF1 [plasma membrane] + 5 ATP [cytosol] -> 5 ADP [cytosol] + mutant RAS:inactive BRAF:p-S338,T491,S494,S729 RAF1 [plasma membrane]
Enzyme or catalyst: RAF activating kinases [cytosol], protein serine/threonine/tyrosine kinase activity (EC 2.7.12.1)
The enhanced dimerization of inhibited or kinase dead versions of BRAF to RAF1/CRAF stimulates the phosphorylation and transactivation of RAF1 (Wan et al, 2004; Garnett et al, 2005; Heidorn et al, 2010; Poulikakos et al, 2010; Hatzivassiliou et al, 2010; reviewed in Samatar and Poulikakos, 2014; Lavoie and Therrien, 2015). Other evidence suggests that paradoxical activation of RAF1 by inhibited or inactive BRAF may result from relief of an inhibitory CRAF autophosphorylation event (Holderfield et al, 2013; reviewed in Holderfield, 2014).
Where:
  mutant RAS:inactive BRAF:p-S338,T491,S494,S729 RAF1 = complex of genetically or chemically inactive BRAF, RAS mutants:GTP, p-S338,Y341,T491,S494,S621 RAF1:YWHAB
  p-S338,Y341,T491,S494,S621 RAF1:YWHAB = complex of p-S338,Y341,T491,S494,S621 RAF1, YWHAB
  p-S338,Y341,T491,S494,S621 RAF1: with O-phospho-L-serine at 621, O4'-phospho-L-tyrosine at 341, O-phospho-L-serine at 338, O-phospho-L-threonine at 491, O-phospho-L-serine at 494
  RAF activating kinases = any of p-S299,S302,T452,T455,S582 ARAF, p-S338,Y341,T491,S494,S621 RAF1, p-S446,T599,S602,S729 BRAF, MyrG-p-Y419-SRC, JAK2, p-2S MAP2K homo/heterodimers, p-T286-CaMKII dodecamer:CALM1:4xCa2+
  p-S299,S302,T452,T455,S582 ARAF: with O-phospho-L-serine at 582, O-phospho-L-serine at 299, O4'-phospho-L-tyrosine at 302, O-phospho-L-threonine at 452, O-phospho-L-threonine at 455
  p-S446,T599,S602,S729 BRAF: with O-phospho-L-serine at 446, O-phospho-L-serine at 729, O-phospho-L-threonine at 599, O-phospho-L-serine at 602
  MyrG-p-Y419-SRC: with N-myristoylglycine at 2, O4'-phospho-L-tyrosine at 419
  p-2S MAP2K homo/heterodimers = any of p-2S MAP2K1:p-2S MAPK2K2 heterodimer, p-S218,S222 MAP2K1 dimer, p-S222,S226 MAP2K2 dimer
  p-2S MAP2K1:p-2S MAPK2K2 heterodimer = complex of p-S218,S222-MAP2K1, p-S222,S226-MAP2K2
  p-S218,S222-MAP2K1: with O-phospho-L-serine at 218, O-phospho-L-serine at 222
  p-S222,S226-MAP2K2: with O-phospho-L-serine at 222, O-phospho-L-serine at 226
  p-S218,S222 MAP2K1 dimer = complex of 2 p-S218,S222-MAP2K1
  p-S222,S226 MAP2K2 dimer = complex of 2 p-S222,S226-MAP2K2
  p-T286-CaMKII dodecamer:CALM1:4xCa2+ = complex of 12 CALM1:4xCa2+, p-T286-CAMK2 dodecamer
  CALM1:4xCa2+ = complex of 4 Ca2+, CALM1
  p-T286-CAMK2 dodecamer = complex of 12 p-T286-CAMK2A,p-T287-CAMK2B,(p-T287-CAMK2D,p-T287-CAMK2G)
  p-T286-CAMK2A,p-T287-CAMK2B,(p-T287-CAMK2D,p-T287-CAMK2G) = any of p-T286-CAMK2A, p-T287-CAMK2B, p-T287-CAMK2D, p-T287-CAMK2G
  p-T286-CAMK2A: with O-phospho-L-threonine at 286
  p-T287-CAMK2B: with O-phospho-L-threonine at 287
  p-T287-CAMK2D: with O-phospho-L-threonine at 287
  p-T287-CAMK2G: with O-phospho-L-threonine at 287
References, PMID: 20141835, 25435214, 25907612, 15035987, 16364920, 20130576, 23680146, 24957944, 20179705
Leads to: step 4

Step 4. RAS:GTP:p-RAF complexes paradoxically bind MAP2Ks and MAPKs
MAP2K homo/heterodimers [cytosol] + RAF/MAPK scaffolds [cytosol] + MAPKs [cytosol] + mutant RAS:inactive BRAF:p-S338,T491,S494,S729 RAF1 [plasma membrane] -> RAS:GTP:inactive p-RAF:MAP2Ks:MAPKs:scaffold proteins [plasma membrane]
Inhibited by: p21 RAS:GTP:activated RAF1 homo/heterodimer:PEBP1 [plasma membrane]
Dimerization of kinase-dead or inhibited versions of BRAF to RAF1/CRAF leads to the recruitment and phosphorylation of MAP2Ks and MAPKs (Wan et al, 2004; Garnett et al, 2005; Heidorn et al, 2010; Poulikakos et al, 2010; Hatzivassiliou et al, 2010; reviewed in Samatar and Poulikakos, 2014; Lavoie and Therrien, 2015). Although the interactions haven't been studied in detail, these disease pathways are presumed to recruit MAP2Ks and MAPKs in a scaffold-dependent manner similar to WT (reviewed in Matallanas et al, 2011).
Where:
  MAP2K homo/heterodimers = any of MAP2K1 dimer, MAP2K1:MAPK2K2 heterodimer, MAP2K2 dimer
  MAP2K1 dimer = complex of 2 MAP2K1
  MAP2K1:MAPK2K2 heterodimer = complex of MAP2K1, MAP2K2
  MAP2K2 dimer = complex of 2 MAP2K2
  RAF/MAPK scaffolds = any of p-S311 KSR1:MARK3, KSR2, IQGAP1, CNKSR1, CNKSR2, ARRB1, ARRB2, Focal Adhesion/Focal contacts
  p-S311 KSR1:MARK3 = complex of p-S311 KSR1, MARK3
  p-S311 KSR1: with O-phospho-L-serine at 311
  Focal Adhesion/Focal contacts = complex of F-actin, Vinculin bound to alphaIIbbeta3
  Vinculin bound to alphaIIbbeta3 = complex of Vinculin bound to PIP2, Focal complex
  Vinculin bound to PIP2 = complex of VCL(1-1134), PIP2
  PIP2 = 1-phosphatidyl-1D-myo-inositol 4,5-bisphosphate(5-)
  Focal complex = complex of Integrin alphaIIb beta3 ECM ligands, Integrin binding divalent cations, Integrin alphaIIb beta3:p-Y530-SRC:CSK:Talin:RIAM complex
  Integrin alphaIIb beta3 ECM ligands = any of fibrin monomer, FN1(32-2477), VWF(23-763)
  fibrin monomer = complex of 2 FGA, 2 FGB, 2 FGG
  Integrin binding divalent cations = any of Ca2+, Mn2+, Mg2+
  Integrin alphaIIb beta3:p-Y530-SRC:CSK:Talin:RIAM complex = complex of Integrin alphaIIb beta3:p-Y530-SRC:CSK, Talin:RIAM complex
  Integrin alphaIIb beta3:p-Y530-SRC:CSK = complex of p-Y530-SRC:CSK, αIIbβ3
  p-Y530-SRC:CSK = complex of CSK, p(Y530)-SRC
  p(Y530)-SRC: with O4'-phospho-L-tyrosine at 530, N-myristoylglycine at 2
  αIIbβ3 = complex of ITGA2B(32-1039), ITGB3
  Talin:RIAM complex = complex of TLN1, Rap1-GTP:PIP2:RIAM
  Rap1-GTP:PIP2:RIAM = complex of PIP2, APBB1IP, RAP1:GTP
  RAP1:GTP = complex of RAP1, GTP
  RAP1 = any of RAP1A, RAP1B
  MAPKs = any of MAPK1, MAPK3
  RAS:GTP:inactive p-RAF:MAP2Ks:MAPKs:scaffold proteins = complex of MAP2K homo/heterodimers, RAF/MAPK scaffolds, MAPKs, mutant RAS:inactive BRAF:p-S338,T491,S494,S729 RAF1
  p21 RAS:GTP:activated RAF1 homo/heterodimer:PEBP1 = complex of p21RAS:GTP:activated RAF1 homo/heterodimer, PEBP1
  p21RAS:GTP:activated RAF1 homo/heterodimer = complex of p-S338,Y341,T491,S494,S621 RAF1, YWHAB dimer, p21 RAS:GTP, 'activator' RAFs
  YWHAB dimer = complex of 2 YWHAB
  p21 RAS:GTP = complex of GTP, mature p21 RAS
  mature p21 RAS = any of S-Farn-Me-PalmS KRAS4A, S-Farn-Me PalmS NRAS, S-Farn-Me-2xPalmS HRAS, S-Farn-Me KRAS4B
  S-Farn-Me-PalmS KRAS4A: with S-farnesyl-L-cysteine methyl ester at 186, S-palmitoyl-L-cysteine at 180
  S-Farn-Me PalmS NRAS: with S-farnesyl-L-cysteine methyl ester at 186, S-palmitoyl-L-cysteine at 181
  S-Farn-Me-2xPalmS HRAS: with S-farnesyl-L-cysteine methyl ester at 186, S-palmitoyl-L-cysteine at 181, S-palmitoyl-L-cysteine at 184
  S-Farn-Me KRAS4B: with S-farnesyl-L-cysteine methyl ester at 185
  'activator' RAFs = any of p-S446,S729-BRAF, p-S299,S302,T452,T455,S582 ARAF, p-S338,Y341,T491,S494,S621 RAF1, p-S446,T599,S602,S729 BRAF, p-S311,Y602 KSR1
  p-S446,S729-BRAF: with O-phospho-L-serine at 446, O-phospho-L-serine at 729
  p-S311,Y602 KSR1: with O-phospho-L-serine at 311, O4'-phospho-L-tyrosine at 602
References, PMID: 20141835, 21779496, 25435214, 25907612, 15035987, 16364920, 20130576, 20179705
Leads to: step 5

Step 5. RAS:GTP:inactive p-RAF complexes phosphorylate MAP2Ks
RAS:GTP:inactive p-RAF:MAP2Ks:MAPKs:scaffold proteins [plasma membrane] + 2 ATP [cytosol] -> 2 ADP [cytosol] + RAS:GTP: inactive p-RAF:p-2S MAP2Ks:MAPKs:scaffold proteins [plasma membrane]
Enzyme or catalyst: RAS:GTP:inactive p-RAF:MAP2Ks:MAPKs:scaffold proteins [plasma membrane], protein serine/threonine kinase activity (EC 2.7.11.-)
As in the WT pathway, activation of ERK signaling downstream of kinase-dead or inhibited forms of BRAF depends on phosphorylation of two serine residues in the activation loop of the MAP2K proteins (Wan et al, 2004; Garnett et al, 2005; Heidorn et al, 2010; Poulikakos et al, 2010; Hatzivassiliou et al, 2010; reviewed in Samatar and Poulikakos, 2014; Lavoie and Therrien, 2015).
Where:
  RAS:GTP: inactive p-RAF:p-2S MAP2Ks:MAPKs:scaffold proteins = complex of RAF/MAPK scaffolds, MAPKs, mutant RAS:inactive BRAF:p-S338,T491,S494,S729 RAF1, p-2S MAP2K homo/heterodimers
References, PMID: 20141835, 25435214, 25907612, 15035987, 16364920, 20130576, 20179705

Step 6. Activated MAP2Ks phosphorylate MAPKs downstream of inactive BRAF mutants
RAS:GTP: inactive p-RAF:p-2S MAP2Ks:MAPKs:scaffold proteins [plasma membrane] + 2 ATP [cytosol] -> RAS:GTP:inactive p-RAF:p-2S MAP2Ks:p-T,Y MAPKs:scaffold proteins [plasma membrane] + 2 ADP [cytosol]
Enzyme or catalyst: RAS:GTP: inactive p-RAF:p-2S MAP2Ks:MAPKs:scaffold proteins [plasma membrane], protein serine/threonine/tyrosine kinase activity (EC 2.7.12.1)
Downstream of kinase-dead or inhibited forms of BRAF, activated MAP2K phosphorylates MAPK on threonine and tyrosine residues in the activation loop (Wan et al, 2004; Garnett et al, 2005; Heidorn et al, 2010; Poulikakos et al, 2010; Hatzivassilliou et al, 2010; reviewed in Samatar and Poulikakos, 2014; Lavoie and Therrien, 2015).
Where:
  RAS:GTP:inactive p-RAF:p-2S MAP2Ks:p-T,Y MAPKs:scaffold proteins = complex of p-T,Y MAPKs, RAF/MAPK scaffolds, mutant RAS:inactive BRAF:p-S338,T491,S494,S729 RAF1, p-2S MAP2K homo/heterodimers
  p-T,Y MAPKs = any of p-T202,Y204-MAPK3, p-T185,Y187-MAPK1
  p-T202,Y204-MAPK3: with O-phospho-L-threonine at 202, O4'-phospho-L-tyrosine at 204
  p-T185,Y187-MAPK1: with O-phospho-L-threonine at 185, O4'-phospho-L-tyrosine at 187
References, PMID: 20141835, 25435214, 25907612, 15035987, 16364920, 20130576, 20179705
Follows, from another pathway: RAS:GTP:moderate kinase activity p-RAF complexes phosphorylate MAP2Ks

Step 7. Dissociation of paradoxically activated RAS:BRAF complexes
RAS:GTP:inactive p-RAF:p-2S MAP2Ks:p-T,Y MAPKs:scaffold proteins [plasma membrane] -> p-T,Y MAPKs [cytosol] + RAF/MAPK scaffolds [cytosol] + p-2S MAP2K homo/heterodimers [cytosol] + mutant RAS:inactive BRAF:p-S338,T491,S494,S729 RAF1 [plasma membrane]
After phosphorylation by MAP2Ks, the scaffolded kinase complex assembled by kinase dead or inhibited BRAF mutants dissociates, as is the case for WT complexes (reviewed in Lavoie and Therrien et al, 2015).
References, PMID: 25907612

Members (43): APBB1IP, ARAF, ARRB1, ARRB2, BRAF, BRAP, CALM1, CAMK2A, CAMK2B, CAMK2D, CAMK2G, CNKSR1, CNKSR2, CSK, FGA, FGB, FGG, FN1, HRAS, IQGAP1, ITGA2B, ITGB3, JAK2, KRAS, KSR1, KSR2, MAP2K1, MAP2K2, MAP3K11, MAPK1, MAPK3, MARK3, NRAS, PEBP1, PHB1, RAF1, RAP1A, RAP1B, SRC, TLN1, VCL, VWF, YWHAB

Pathway: Paradoxical activation of RAF signaling by kinase inactive BRAF
Reactome R-HSA-6802955

Parent pathway: Oncogenic MAPK signaling

While BRAF-specific inhibitors inhibit MAPK/ERK activation in the presence of the BRAF V600E mutant, paradoxical activation of ERK signaling has been observed after treatment of cells with inhibitor in the presence of WT BRAF (Wan et al, 2004; Garnett et al, 2005; Heidorn et al, 2010; Hazivassiliou et al, 2010; Poulikakos et al, 2010). This paradoxical ERK activation is also seen in cells expressing kinase-dead or impaired versions of BRAF such as D594V, which occur with low frequency in some cancers (Wan et al, 2004; Heidorn et al, 2010). Unlike BRAF V600E, which occurs exclusively of activating RAS mutations, kinase-impaired versions of BRAF are coincident with RAS mutations in human cancers, and indeed, paradoxical activation of ERK signaling in the presence of inactive BRAF is enhanced in the presence of oncogenic RAS (Heidorn et al, 2010; reviewed in Holderfield et al, 2014). Although the details remain to be worked out, paradoxical ERK activation in the presence of inactive BRAF appears to rely on enhanced dimerization with and transactivation of CRAF (Heidorn et al, 2010; Hazivassiliou et al, 2010; Poulikakos et al, 2010; Roring et al, 2012; Rajakulendran et al, 2009; Holderfield et al, 2013; Freeman et al, 2013; reviewed in Roskoski, 2010; Samatar and Poulikakos, 2014; Lavoie and Therrien, 2015). RAF inhibitors can promote association of RAF-RAS interaction and enhanced RAF dimerization through disruption of intramolecular interactions between the kinase domain and its N-terminal regulatory region. Moreover, specific BRAF inhibitors can only occupy one protomer within the transcactivated BRAF dimer due to negative co-operativity leading to paradoxical ERK activation. (Karoulia et al, 2016; Jin et al, 2017, reviewed in Karoulia et al, 2017).
References, PMID: 25435214, 15035987, 16364920, 27523909, 29084939, 20141835, 23352452, 19727074, 20674547, 28984291, 25907612, 22510884, 20130576, 23680146, 24957944, 20179705